microRNA: hsa-miR-548bb-3p
Species: Homo sapiens
Database: miRTarBase
Content: experimentally tested microRNA to target interactions; genes are those of the organism named

Weak evidence from HITS-CLIP, PMID 19536157 (13):
BUB3, CCBE1, G2E3, GTF2F2, LAMTOR1, MYOCD, NEGR1, PKIA, RHOA, TADA3, TMLHE, U2SURP, ZNF460

Weak evidence from HITS-CLIP, PMID 21572407 (1):
PGM3

Weak evidence from HITS-CLIP, PMID 23313552 (21):
- HYCC2 (hyccin PI4KA lipid kinase complex subunit 2)
- LDLR (low density lipoprotein receptor)
- NUDT7 (nudix hydrolase 7)
- XRN2 (5'-3' exoribonuclease 2)
- ELAPOR1 (endosome-lysosome associated apoptosis and autophagy regulator 1)
- NHLRC2 (NHL repeat containing 2)
- MRO (maestro)
- ZNF845 (zinc finger protein 845)
- TMPPE (transmembrane protein with metallophosphoesterase domain)
- NEO1 (neogenin 1)
- SCIMP (SLP adaptor and CSK interacting membrane protein)
- SOAT1 (sterol O-acyltransferase 1)
- MAP3K1 (mitogen-activated protein kinase kinase kinase 1)
- RSRC1 (arginine and serine rich coiled-coil 1)
- TRIM45 (tripartite motif containing 45)
- DGS2 (DiGeorge syndrome/velocardiofacial syndrome complex 2)
- TJP1 (tight junction protein 1)
- KCNJ15 (potassium inwardly rectifying channel subfamily J member 15)
- HHIP (hedgehog interacting protein)
- SEMA4D (semaphorin 4D)
- ZFHX3 (zinc finger homeobox 3)

Weak evidence from HITS-CLIP, PMID 23824327 (82):
AAGAB, ALYREF, AMPD3, ANGPTL2, AP3B1, ARID4A, ARLN, B3GALNT1, BRD4, BTBD3, CCR5, CD59, CFAP65, CLNK, CYRIA, EDIL3, ERCC1, ESR1, FMC1-LUC7L2, FMNL3, GDPGP1, GIN1, GINS2, GPC5, HIPK3,
HNRNPA1, INO80C, KCNK10, KDM5A, LCOR, LSM14A, LUC7L2, MARCHF2, MAX, MMS22L, NAV2, NOP53, NRXN1, PCMTD2, PCNX2, PEDS1, PEDS1-UBE2V1, PNRC1, PRR3, PTEN, PTPN11, QNG1, RAP2B, RAPH1, RC3H1,
RNF2, RPL3L, RRAGC, SALL1, SERBP1, SFT2D2, SGO2, SIX4, SLC25A51, SLC2A4, SLC30A1, STEAP4, SYT2, TASOR, TCEAL4, TCF24, TGIF2, TNFRSF13C, TNPO1, TOR1AIP2, TRIB2, TRMT9B, TRPC3, TXNL1, UBE2V1,
UFM1, UNC93A, USF3, VDR, ZCCHC9, ZNF518B, ZNF652

Weak evidence from HITS-CLIP, PMID 24906430 (2):
ATP9A NKTR

Weak evidence from HITS-CLIP, PMID 27418678 (5):
- KIF1B (kinesin family member 1B)
- CCNI2 (cyclin I family member 2)
- DENND10 (DENN domain containing 10)
- KLHDC10 (kelch domain containing 10)
- LANCL3 (LanC like family member 3)

Weak evidence from PAR-CLIP, HITS-CLIP, PMID 21572407 (1):
- NPM3 (nucleophosmin/nucleoplasmin 3)

Weak evidence from PAR-CLIP, PMID 20371350 (30):
- ACOT9 (acyl-CoA thioesterase 9)
- ARID1A (AT-rich interaction domain 1A)
- ATF7IP (activating transcription factor 7 interacting protein)
- CBX3 (chromobox 3)
- CELF1 (CUGBP Elav-like family member 1)
- CELF2 (CUGBP Elav-like family member 2)
- CMTM6 (CKLF like MARVEL transmembrane domain containing 6)
- DEPDC1B (DEP domain containing 1B)
- EIF2S2 (eukaryotic translation initiation factor 2 subunit beta)
- GAL3ST3 (galactose-3-O-sulfotransferase 3)
- GRB2 (growth factor receptor bound protein 2)
- GRPEL2 (GrpE like 2, mitochondrial)
- GSKIP (GSK3B interacting protein)
- HOXA9 (homeobox A9)
- KHSRP (KH-type splicing regulatory protein)
- MPZL1 (myelin protein zero like 1)
- MTMR3 (myotubularin related protein 3)
- MYBL1 (MYB proto-oncogene like 1)
- NRBF2 (nuclear receptor binding factor 2)
- PHF19 (PHD finger protein 19)
- PSAT1 (phosphoserine aminotransferase 1)
- RBPJ (recombination signal binding protein for immunoglobulin kappa J region)
- RFX1 (regulatory factor X1)
- RMND5A (required for meiotic nuclear division 5 homolog A)
- SKI (SKI proto-oncogene)
- THYN1 (thymocyte nuclear protein 1)
- TMEM64 (transmembrane protein 64)
- TRA2B (transformer 2 beta homolog)
- VPS50 (VPS50 subunit of EARP/GARPII complex)
- ZNF678 (zinc finger protein 678)

Weak evidence from PAR-CLIP, PMID 21572407 (30):
- ALG1 (ALG1 chitobiosyldiphosphodolichol beta-mannosyltransferase)
- ARF1 (ARF GTPase 1)
- ARK2N (arkadia (RNF111) N-terminal like PKA signaling regulator 2N)
- CDC27 (cell division cycle 27)
- CDK5R1 (cyclin dependent kinase 5 regulatory subunit 1)
- CNIH1 (cornichon family member 1)
- DAZAP1 (DAZ associated protein 1)
- DCUN1D3 (defective in cullin neddylation 1 domain containing 3)
- HDGFL2 (HDGF like 2)
- ITGA2 (integrin subunit alpha 2)
- LEPROT (leptin receptor overlapping transcript)
- LLGL2 (LLGL scribble cell polarity complex component 2)
- MFAP3 (microfibril associated protein 3)
- MTF2 (metal response element binding transcription factor 2)
- RAB5IF (RAB5 interacting factor)
- RECK (reversion inducing cysteine rich protein with kazal motifs)
- SLC25A43 (solute carrier family 25 member 43)
- SLC29A1 (solute carrier family 29 member 1 (Augustine blood group))
- SNCB (synuclein beta)
- SPC25 (SPC25 component of NDC80 kinetochore complex)
- SPPL3 (signal peptide peptidase like 3)
- STRN3 (striatin 3)
- SYNCRIP (synaptotagmin binding cytoplasmic RNA interacting protein)
- TSPAN3 (tetraspanin 3)
- TVP23C (trans-golgi network vesicle protein 23 homolog C)
- VEZF1 (vascular endothelial zinc finger 1)
- YAF2 (YY1 associated factor 2)
- YY2 (YY2 transcription factor)
- ZNF681 (zinc finger protein 681)
- ZNF829 (zinc finger protein 829)

Weak evidence from PAR-CLIP, PMID 22012620 (22):
ATRNL1, PPIA, ARL10, CLASP1, TMEM18, RAB33B, CABLES1, TOMM20, COL4A3, PDE5A, MKRN3, FAM169A, FBLN2, RNF20, SEL1L, TBC1D22B, SMU1, VKORC1L1, MGARP, WDR13, SYNM, ZNF100

Weak evidence from PAR-CLIP, PMID 22100165 (18):
- ABHD2 (abhydrolase domain containing 2, acylglycerol lipase)
- ACSL3 (acyl-CoA synthetase long chain family member 3)
- ADAMTS5 (ADAM metallopeptidase with thrombospondin type 1 motif 5)
- CD1D (CD1d molecule)
- EXD2 (exonuclease 3'-5' domain containing 2)
- FRMD5 (FERM domain containing 5)
- GABRB3 (gamma-aminobutyric acid type A receptor subunit beta3)
- HMX3 (H6 family homeobox 3)
- HSBP1 (heat shock factor binding protein 1)
- IMP3 (IMP U3 small nucleolar ribonucleoprotein 3)
- P2RY10 (P2Y receptor family member 10)
- PALM2AKAP2 (PALM2 and AKAP2 fusion)
- PTPRG (protein tyrosine phosphatase receptor type G)
- RABIF (RAB interacting factor)
- TEX55 (testis expressed 55)
- TMCC3 (transmembrane and coiled-coil domain family 3)
- TMEM158 (transmembrane protein 158)
- TNFSF15 (TNF superfamily member 15)

Weak evidence from PAR-CLIP, PMID 22291592 (1):
- SF1 (splicing factor 1)

Weak evidence from PAR-CLIP, PMID 23446348 (19):
- AMER1 (APC membrane recruitment protein 1)
- BCAT1 (branched chain amino acid transaminase 1)
- FBXL13 (F-box and leucine rich repeat protein 13)
- HMGN2 (high mobility group nucleosomal binding domain 2)
- ID4 (inhibitor of DNA binding 4)
- LRRC55 (leucine rich repeat containing 55)
- MBNL3 (muscleblind like splicing regulator 3)
- MC2R (melanocortin 2 receptor)
- MRGBP (MRG domain binding protein)
- MYBPC1 (myosin binding protein C1)
- MYO6 (myosin VI)
- NHLRC3 (NHL repeat containing 3)
- PPP3R1 (protein phosphatase 3 regulatory subunit B, alpha)
- PSMA2 (proteasome 20S subunit alpha 2)
- PURA (purine rich element binding protein A)
- SSU72 (SSU72 homolog, RNA polymerase II CTD phosphatase)
- UBE2D1 (ubiquitin conjugating enzyme E2 D1)
- XRCC3 (X-ray repair cross complementing 3)
- YES1 (YES proto-oncogene 1, Src family tyrosine kinase)

Weak evidence from PAR-CLIP, PMID 23592263 (30):
- POLR2D (RNA polymerase II subunit D)
- SDC4 (syndecan 4)
- AR (androgen receptor)
- SOX4 (SRY-box transcription factor 4)
- ACTB (actin beta)
- PDE4D (phosphodiesterase 4D)
- NEK7 (NIMA related kinase 7)
- NKAPD1 (NKAP domain containing 1)
- TM9SF3 (transmembrane 9 superfamily member 3)
- BMAL1 (basic helix-loop-helix ARNT like 1)
- SUZ12 (SUZ12 polycomb repressive complex 2 subunit)
- UGCG (UDP-glucose ceramide glucosyltransferase)
- POGK (pogo transposable element derived with KRAB domain)
- ABCE1 (ATP binding cassette subfamily E member 1)
- GRK2 (G protein-coupled receptor kinase 2)
- YWHAZ (tyrosine 3-monooxygenase/tryptophan 5-monooxygenase activation protein zeta)
- TSC22D2 (TSC22 domain family member 2)
- PDIA6 (protein disulfide isomerase family A member 6)
- CDKN1B (cyclin dependent kinase inhibitor 1B)
- ANKEF1 (ankyrin repeat and EF-hand domain containing 1)
- ZNF101 (zinc finger protein 101)
- SKIL (SKI like proto-oncogene)
- AKAP11 (A-kinase anchoring protein 11)
- KANSL1 (KAT8 regulatory NSL complex subunit 1)
- M6PR (mannose-6-phosphate receptor, cation dependent)
- INHBA (inhibin subunit beta A)
- IGF1R (insulin like growth factor 1 receptor)
- NR2F2 (nuclear receptor subfamily 2 group F member 2)
- RHOB (ras homolog family member B)
- NUDT19 (nudix hydrolase 19)

Weak evidence from PAR-CLIP, PMID 24398324 (3):
- CDC37L1 (cell division cycle 37 like 1, HSP90 cochaperone)
- HSPA1B (heat shock protein family A (Hsp70) member 1B)
- CELSR3 (cadherin EGF LAG seven-pass G-type receptor 3)

Weak evidence from PAR-CLIP, PMID 26701625 (5):
AGAP1, GATM, HYCC1, LRRC58, PHF12

Weak evidence from PAR-CLIP, PMID 27292025 (9):
CAMLG CAPZA1 GEMIN6 HCFC1 MDM4 PF4 PTPRB SRP19 SUGT1
